MNXR153086: Bathorhodopsin isomerase (spontaneous)

Reaction: Bathorhodopsin (MNXM735305) = Lumirhodopsin (MNXM735306)
Not balanced or not checked.

The same reaction in each source database:
- BiGG BATHORHODOPSINI (Bathorhodopsin isomerase (spontaneous)): Lumirhodopsin = Bathorhodopsin
